A lipid-related gene of Mus musculus (LIPID MAPS Proteome Database).

EC Number: 2.3.1.61
Catalytic Activity: Succinyl-CoA + enzyme N(6)- (dihydrolipoyl)lysine = CoA + enzyme N(6)-(S- succinyldihydrolipoyl)lysine.
Cofactor: Name=(R)-lipoate; Xref=ChEBI:CHEBI:83088; Evidence={ECO:0000250}; Note=Binds 1 lipoyl cofactor covalently. {ECO:0000250};
Function: The 2-oxoglutarate dehydrogenase complex catalyzes the overall conversion of 2-oxoglutarate to succinyl-CoA and CO(2). It contains multiple copies of 3 enzymatic components: 2-oxoglutarate dehydrogenase (E1), dihydrolipoamide succinyltransferase (E2) and lipoamide dehydrogenase (E3) (By similarity). {ECO:0000250}.
Pathway: Amino-acid degradation; L-lysine degradation via saccharopine pathway; glutaryl-CoA from L-lysine: step 6/6.
Similarity: Belongs to the 2-oxoacid dehydrogenase family. {ECO:0000305}.
Similarity: Contains 1 lipoyl-binding domain. {ECO:0000255 PROSITE-ProRule:PRU01066, ECO:0000305}.
Subcellular Location: Mitochondrion {ECO:0000250}.
Subunit: Forms a 24-polypeptide structural core with octahedral symmetry. {ECO:0000250}.
KEGG pathways: Carbon metabolism; Citrate cycle (TCA cycle)
GO function: dihydrolipoyllysine-residue succinyltransferase activity (IEA)
GO process: L-lysine catabolic process to acetyl-CoA via saccharopine (IEA); tricarboxylic acid cycle (IEA)
GO component: extracellular vesicular exosome (IEA); mitochondrion (IDA); nucleus (IEA); oxoglutarate dehydrogenase complex (IEA)
Domains: 2-oxo acid dehydrogenase, lipoyl-binding site; 2-oxoacid dehydrogenase acyltransferase, catalytic domain; Biotin/lipoyl attachment; Chloramphenicol acetyltransferase-like domain; Dihydrolipoamide succinyltransferase; Single hybrid motif

Name of this entry: Dlst, dihydrolipoamide S-succinyltransferase (E2 component of 2-oxo-glutarate complex) (Mus musculus).